Routes of interaction between epoxyeicosanoid and endocannabinoid signaling pathways
Epoxyeicosanoid Signaling in CNS Function and Disease. Jeffrey J. Iliff, et al. Prostaglandins Other Lipid Mediat. ;91(3-4):68-84. PMC2844927, F3

Routes of interaction between epoxyeicosanoid and endocannabinoid signaling pathways. In the canonical EETs signaling pathway, EETs are produced from arachidonic acid (AA) by cytochrome P450 epoxygenase (CYP EPOX) enzymes. EETs exert their cellular actions indirectly through a putative G protein-coupled receptor (GPCR) or by directly stimulating ion channels such as the transient receptor potential vanilloid-4 (TRPV4) cation channel or the peroxisome proliferator activator receptor (PPAR) nuclear receptors. The canonical endocannabinoid signaling pathway includes the synthesis of the endocannabinoids anandamide (AEA) or 2-arachidonylglycerol (2-AG) which act as agonists at the CB-1 and CB-2 GPCRs. AEA also activates the TRPV1 cation channel. Both AEA and 2-AG can be hydrolyzed by fatty acid amido-hydroxylase or other enzymes to AA which feed directly into the CYP EPOX – EETs signaling cascade. Both AEA and 2-AG can be epoxidized by CYP EPOX to produce EET glycerol esters (GEETs) and EET ethanolamides (EET-EAs). GEETs are high affinity CB-1 and CB-2 agonists while EET-EA activates CB2 with high affinity. PL: phospholipids; N-AT: N-acetyl transferase; PIP2: phosphatidylinositol 4,5-bisphosphate; PLC: phospholipase C; DAG: diacylglycerol; DAG-L: DAG lipase;

Possible Homo sapiens genes, matched automatically to the figure's text: TRPV4, TRPV1, FAAH
